Pathway: CTP biosynthesis via de novo pathway
Organism: Bacillus subtilis (strain 168)

Class: Pyrimidine metabolism

Sub-pathway: UDP from UMP (UMPK route)
Step 1 of 1: Uridylate kinase, gene pyrH (BSU16510), UniProt O31749, EC 2.7.4.22
  UMP + ATP = UDP + ADP [RHEA:24400]
  Regulation: Allosterically activated by GTP. Can also be activated by dGTP and 3'-anthraniloyl-2'-deoxyguanosine-5'-triphosphate (Ant-dGTP). Inhibited by UTP, 5-bromo-UTP and 5-iodo-UTP.
  Location: Cytoplasm
  Function: Catalyzes the reversible phosphorylation of UMP to UDP, with ATP or dATP as the most efficient phosphate donors. Is also able to phosphorylate 5-fluoro-UMP and 6-aza-UMP.

Sub-pathway: CTP from UDP
Step 2 of 2: CTP synthase, gene pyrG (BSU37150), UniProt P13242, EC 6.3.4.2
  UTP + L-glutamine + ATP + H2O = CTP + L-glutamate + ADP + phosphate + 2 H(+) [RHEA:26426]
  L-glutamine + H2O = L-glutamate + NH4(+) [RHEA:15889]
  UTP + NH4(+) + ATP = CTP + ADP + phosphate + 2 H(+) [RHEA:16597]
  Regulation: Allosterically activated by GTP, when glutamine is the substrate; GTP has no effect on the reaction when ammonia is the substrate. The allosteric effector GTP functions by stabilizing the protein conformation that binds the tetrahedral intermediate(s) formed during glutamine hydrolysis. Inhibited by the product CTP, via allosteric rather than competitive inhibition.
  Function: Catalyzes the ATP-dependent amination of UTP to CTP with either L-glutamine or ammonia as the source of nitrogen. Regulates intracellular CTP levels through interactions with the four ribonucleotide triphosphates.
  Evidence for the pathway: by sequence model
